Organism: Shewanella baltica (strain OS223)

Sub-pathway: pyridoxine 5'-phosphate from D-erythrose 4-phosphate
Step 1 of 5: D-erythrose-4-phosphate dehydrogenase, gene epd (Sbal223_3464), UniProt B8E5U5, EC 1.2.1.72
  D-erythrose 4-phosphate + NAD(+) + H2O = 4-phospho-D-erythronate + NADH + 2 H(+) [RHEA:12056]
  Location: Cytoplasm
  Function: Catalyzes the NAD-dependent conversion of D-erythrose 4-phosphate to 4-phosphoerythronate.
  Evidence for the pathway: by sequence model
Step 2 of 5: Erythronate-4-phosphate dehydrogenase, gene pdxB (Sbal223_1614), UniProt B8EEB4, EC 1.1.1.290
  4-phospho-D-erythronate + NAD(+) = (R)-3-hydroxy-2-oxo-4-phosphooxybutanoate + NADH + H(+) [RHEA:18829]
  Location: Cytoplasm
  Evidence for the pathway: by sequence model
Step 3 of 5: Phosphoserine aminotransferase, gene serC (Sbal223_2059), UniProt B8EA90, EC 2.6.1.52
  O-phospho-L-serine + 2-oxoglutarate = 3-phosphooxypyruvate + L-glutamate [RHEA:14329]
  4-(phosphooxy)-L-threonine + 2-oxoglutarate = (R)-3-hydroxy-2-oxo-4-phosphooxybutanoate + L-glutamate [RHEA:16573]
  Cofactors: pyridoxal 5'-phosphate
  Location: Cytoplasm
  Evidence for the pathway: by sequence model

Pathway: pyridoxine 5'-phosphate biosynthesis (cofactor biosynthesis) in Shewanella baltica (strain OS223).
